Mutation-inactivated VHL to HIF-1 signaling pathway
KEGG network element N00081, Homo sapiens
Type: Variant

Definition
(VHL*+RBX1+ELOC+ELOB+CUL2) // HIF1A == ARNT => (SLC2A1,VEGFA,TGFB,PDGFB,TGFA)

Steps
1) (VHL*+RBX1+ELOC+ELOB+CUL2) has lost its interaction with HIF1A.
2) HIF1A forms a complex with ARNT.
3) ARNT induces expression of (SLC2A1,VEGFA,TGFB,PDGFB,TGFA) (SLC2A1, VEGFA, TGFB1, TGFB2, TGFB3, PDGFB, TGFA).

Variants
  7428v2 (VHL*)  VHL mutation

Genes
  VHL; von Hippel-Lindau tumor suppressor (GeneID 7428)
  RBX1; ring-box 1 (GeneID 9978)
  ELOC; elongin C (GeneID 6921)
  ELOB; elongin B (GeneID 6923)
  CUL2; cullin 2 (GeneID 8453)
  HIF1A; hypoxia inducible factor 1 alpha subunit (GeneID 3091)
  ARNT; aryl hydrocarbon receptor nuclear translocator (GeneID 405)
  SLC2A1; solute carrier family 2 member 1 (GeneID 6513)
  VEGFA; vascular endothelial growth factor A (GeneID 7422)
  TGFB1; transforming growth factor beta 1 (GeneID 7040)
  TGFB2; transforming growth factor beta 2 (GeneID 7042)
  TGFB3; transforming growth factor beta 3 (GeneID 7043)
  PDGFB; platelet derived growth factor subunit B (GeneID 5155)
  TGFA; transforming growth factor alpha (GeneID 7039)

Network maps
  HIF signaling (nt06542)
  Renal cell carcinoma (nt06264)
  HIF-1 signaling (cancer) (nt06225)

Pathways
  Renal cell carcinoma (hsa05211)

Diseases
  Renal cell carcinoma (H00021)

References
  Cohen HT and McGovern FJ. Renal-cell carcinoma. N Engl J Med 353:2477-90 (2005) doi:10.1056/NEJMra043172
  Pavlovich CP and Schmidt LS. Searching for the hereditary causes of renal-cell carcinoma. Nat Rev Cancer 4:381-93 (2004) doi:10.1038/nrc1364
  Linehan WM et al. The genetic basis of kidney cancer: a metabolic disease. Nat Rev Urol 7:277-85 (2010) doi:10.1038/nrurol.2010.47
